MNXR178218: RXN-11041.c

Reaction: hydrogenselenide (MNXM1368697) = L-selenomethionine (MNXM1676)
Not balanced or not checked.
Compounds:
- hydrogenselenide (MNXM1368697; chebi:29317), HSe, charge -1, SMILES [H][Se-]
- L-selenomethionine (MNXM1676; chebi:62621), C5H11NO2Se, charge 0, SMILES C[Se]CC[C@H]([NH3+])C(=O)[O-]

The same reaction in each source database:
- ModelSEED rxn28172 (RXN-11041.c): Selenide = Selenomethionine
